Organism: Homo sapiens
Source: PhosphoSitePlus regulatory sites

Modified sites with a known effect (2):
- S224 phosphorylation: SCREGKDsFKRIFSK | domain Rhodanese | process: cell growth, inhibited; apoptosis, induced | PMID 25568665
- S230 phosphorylation: DSFKRIFsKEIIVYD | domain Rhodanese | process: cell growth, inhibited; apoptosis, induced | PMID 25568665

Protein: DUSP10 (dual specificity phosphatase 10)
Protein type: EC 3.1.3.16; EC 3.1.3.48; Motility/polarity/chemotaxis; PHOSPHATASE; Protein phosphatase, dual-specificity
UniProt: Q9Y6W6
